CellML model, repository ModelEngineering/ExplorerSB: Guyton Model: Circulatory Dynamics

Publication: PMID 4334846

This CellML model has not been validated. The equations in this file may contain errors and the output from the model may not conform to the results from the MODSIM program. Due to the differences between procedural code (in this case C-code) and declarative languages (CellML), some aspects of the original model were not able to be encapsulated by the CellML model (such as the damping of variables). Work is underway to fix these omissions and validate the CellML model. We also anticipate that many of these problems will be fixed when the CellML 1.0 models are combined in a CellML 1.1 format.
Arthur Guyton (1919-2003) was an American physiologist who became famous for his 1950s experiments in which he studied the physiology of cardiac output and its relationship with the peripheral circulation. The results of these experiments challenged the conventional wisdom that it was the heart itself that controlled cardiac output. Instead Guyton demonstrated that it was the need of the body tissues for oxygen which was the real regulator of cardiac output. The "Guyton Curves" describe the relationship between right atrial pressures and cardiac output, and they form a foundation for understanding the physiology of circulation.
The Guyton model of fluid, electrolyte, and circulatory regulation is an extensive mathematical model of human circulatory physiology, capable of simulating a variety of experimental conditions, and contains a number of linked subsystems relating to circulation and its neuroendocrine control.
This is a CellML translation of the Guyton model of the regulation of the circulatory system. The complete model consists of separate modules each of which characterise a separate physiological subsystems. The Circulation Dynamics is the primary system, to which other modules/blocks are connected. The other modules characterise the dynamics of the kidney, electrolytes and cell water, thirst and drinking, hormone regulation, autonomic regulation, cardiovascular system etc, and these feedback on the central circulation model. The CellML code in these modules is based on the C code from the programme C-MODSIM created by Dr Jean-Pierre Montani.
This particular CellML model describes the flow of blood around the circuit from arteries, to veins, to heart, to lungs, and back to heart again. It also calculates the resistances and the effect of various factors on the resistances. In other words, this section presents the basic hemodynamics of the circulatory system.
There are several publications referring to the Guyton model. One of these papers is cited below:
Circulation: Overall Regulation, A.C. Guyton, T.G. Coleman, and H.J. Granger, 1972, Annual Review of Physiology , 34, 13-44. PubMed ID: 4334846

Component circulatory_dynamics
  values: ADHMV = 1, AMM = 1, ANU = 0.925271, ANUVN = 1, ARM = 1.16463, ATRRFB = 1, ATRVFB = 0 litre, AU = 1.00022, AUH = 1.00012, AUM = 1.00066, AVE = 1, HMD = 1, HPL = 1.00163, HPR = 1.00237, MYOGRS = 1, OSA = 0.97287, PAMK = 1, PC = 16.9144 mmHg, RBF = 1.22057 L per minute, VIM = 1.00076, VP = 3.00449 litre, VRC = 2.00439 litre, VV6 = 0.0101913 litre, VV7 = 0.00366525 litre, VVR = 2.50967 litre
Component total_blood_volume_change
  VBD = (VP + VRC - VVS1 - VAS1 - VLA1 - VPA1 - VRA1) / 2
Component right_atrial_blood_volume
  values: VRA1 = 0.100043 litre
  DRA = QVO - QRO
  d(VRA1)/dtime = DRA
  VRA = VRA1 + VBD * 0.0574
Component right_atrial_pressure
  VRE = VRA - 0.1
  PRA = VRE / 0.005
Component autonomic_stimulation_effect_on_right_atrial_pressure
  PRA1 = (PRA + 8) * (HTAUML * (AU - 1) + 1) - 8
Component pressure_effect_on_right_ventricular_pumping
  PP2 = PPA / AUH / OSA
  RVM = {1.06 if PP2 <= 0; 1.06 + (0.97 - 1.06) * (PP2 - 0) / (32 - 0) if PP2 > 0 and PP2 <= 32; 0.97 + (0.93 - 0.97) * (PP2 - 32) / (38.4 - 32) if PP2 > 32 and PP2 <= 38.4; 0.93 + (0.8 - 0.93) * (PP2 - 38.4) / (48 - 38.4) if PP2 > 38.4 and PP2 <= 48; 0.8 + (0.46 - 0.8) * (PP2 - 48) / (60.8 - 48) if PP2 > 48 and PP2 <= 60.8; 0.46 + (0 - 0.46) * (PP2 - 60.8) / (72 - 60.8) if PP2 > 60.8 and PP2 <= 72; otherwise 0}
Component pumping_effectiveness_of_right_ventricle
  HPEF = (1 - QRF) * AUH * RVM * HSR * HMD * HPR + QRF * QLO / QLN
Component right_ventricular_output
  QRN = {0 if PRA1 <= -8; 0 + (0.75 - 0) * (PRA1 - (-8)) / (-6 - (-8)) if PRA1 > -8 and PRA1 <= -6; 0.75 + (2.6 - 0.75) * (PRA1 - (-6)) / (-2 - (-6)) if PRA1 > -6 and PRA1 <= -2; 2.6 + (9.8 - 2.6) * (PRA1 - (-2)) / (4 - (-2)) if PRA1 > -2 and PRA1 <= 4; 9.8 + (13.5 - 9.8) * (PRA1 - 4) / (12 - 4) if PRA1 > 4 and PRA1 <= 12; otherwise 13.5}
  QRO = QRN * HPEF
Component pulmonary_vasculature_blood_volume
  values: VPA1 = 0.38131 litre
  DPA = QRO - QPO
  d(VPA1)/dtime = DPA
  VPA = VPA1 + VBD * 0.155
Component pulmonary_vasculature_pressure
  VPE = VPA - 0.30625
  PPA = VPE / 0.0048
Component pulmonary_arterial_resistance
  PP1T = 0.026 * PPA
  PP1 = {1e-05 if PP1T < 1e-05; otherwise PP1T}
  CPA = PP1^0.5
  RPA = 1 / CPA
Component pulmonary_venous_resistance
  PL1 = PLA + 18
  RPV = 1 / (PL1 * 0.0357)
Component total_pulmonary_vascular_resistance
  RPT = RPV + RPA
Component pressure_gradient_through_the_lungs
  PGL = PPA - PLA
Component rate_of_blood_flow_from_pulmonary_veins_to_left_atrium
  QPO = PGL / RPT
Component left_atrial_blood_volume
  values: VLA1 = 0.379883 litre
  DLA = QPO - QLO
  d(VLA1)/dtime = DLA
  VLA = VLA1 + VBD * 0.128
Component left_atrial_pressure
  VLE = VLA - 0.38
  PLA = VLE / 0.01
Component autonomic_stimulation_effect_on_left_atrial_pressure
  PLA1 = (PLA + 4) * (HTAUML * (AU - 1) + 1) - 4
Component pumping_effectiveness_of_left_ventricle
  PA2 = PA / (AUH * OSA)
  LVM = {1.04 if PA2 <= 0; 1.04 + (1.025 - 1.04) * (PA2 - 0) / (60 - 0) if PA2 > 0 and PA2 <= 60; 1.025 + (0.97 - 1.025) * (PA2 - 60) / (125 - 60) if PA2 > 60 and PA2 <= 125; 0.97 + (0.88 - 0.97) * (PA2 - 125) / (160 - 125) if PA2 > 125 and PA2 <= 160; 0.88 + (0.59 - 0.88) * (PA2 - 160) / (200 - 160) if PA2 > 160 and PA2 <= 200; 0.59 + (0 - 0.59) * (PA2 - 200) / (240 - 200) if PA2 > 200 and PA2 <= 240; otherwise 0}
Component left_ventricular_output
  QLN = {0.01 if PLA1 <= -2; 0.01 + (3.6 - 0.01) * (PLA1 - (-2)) / (1 - (-2)) if PLA1 > -2 and PLA1 <= 1; 3.6 + (9.4 - 3.6) * (PLA1 - 1) / (5 - 1) if PLA1 > 1 and PLA1 <= 5; 9.4 + (11.6 - 9.4) * (PLA1 - 5) / (8 - 5) if PLA1 > 5 and PLA1 <= 8; 11.6 + (13.5 - 11.6) * (PLA1 - 8) / (12 - 8) if PLA1 > 8 and PLA1 <= 12; otherwise 13.5}
  QLOT = LVM * QLN * AUH * HSL * HMD * HPL
  QLO1 = (PLA - PA) / 3
  QLO = {QLOT + QLO1 if QLO1 > 0; otherwise QLOT}
Component venous_blood_volume
  values: VVS1 = 3.28246 litre
  DVS = QAO - QVO
  d(VVS1)/dtime = DVS
  VVS = VVS1 + VBD * 0.3986
Component angiotensin_induced_venous_constriction
  VVA = (ANU - 1) * ANY
Component venous_excess_volume
  VVE1 = VVS - VVR - VVA - VV7 - VV6 - ATRVFB
  VVE = {0.0001 if VVE1 < 0.0001; otherwise VVE1}
Component venous_average_pressure
  PVS1 = 3.7 + (VVE - 0.74) / CV
  PVS = {0.0001 if PVS1 < 0.0001; otherwise PVS1}
Component venous_outflow_pressure_into_heart
  PR1 = {PR1LL if PRA < PR1LL; otherwise PRA}
Component resistance_from_veins_to_right_atrium
  RVG = 0.74 / (PVS / (VIM * 3.7))^0.5
Component rate_of_blood_flow_from_veins_to_right_atrium
  PGV = PVS - PR1
  QVO = PGV / RVG
Component venous_resistance
  CN3 = ((PC - 17) * CN7 + 17) * CN2
  RV1 = RVSM / CN3
  RVS = AVE * RV1 * VIM * ANUVN
Component NM_NR_venous_resistance
  NNRVR = RVS * 1.79
Component arterial_blood_volume
  values: VAS1 = 0.862514 litre
  DAS = QLO - QAO
  d(VAS1)/dtime = DAS
  VAS = VAS1 + VBD * 0.261
Component arterial_pressure_and_pressure_gradient
  VAE = VAS - 0.495
  PA = VAE / 0.00355
  PAG = PA - PRA
Component pressure_effect_on_arterial_distention
  PAM = (PA / 100)^PAEX
Component non_renal_systemic_arterial_resistance_multiplier
  R1 = ANU * ADHMV * AUM * VIM * PAMK / PAM / ATRRFB
Component NM_NR_arterial_resistance
  NNRAR = RAR * ARM * R1 * MYOGRS * RMULT1
Component pressure_gradient_from_arteries_to_veins
  PGS = PA - PVS
Component M_systemic_resistance
  RSM = RAM * AMM * R1 * MYOGRS * RMULT1
Component total_NM_NR_systemic_resistance
  RSN = NNRAR + NNRVR
Component blood_flow_through_M_tissues
  BFM = PGS / RSM
Component blood_flow_through_NM_NR_tissues
  BFN = PGS / RSN
Component blood_flow_through_AV_fistulas
  FISFLO = PAG * FIS
Component systemic_blood_flow
  SYSFLO = BFM + BFN + RBF
  QAO = SYSFLO + FISFLO
Component total_peripheral_resistance
  RTP = PAG / QAO
Component parameter_values
  values: HTAUML = 0.4, QRF = 0.15 L per minute, HSR = 1, HSL = 1, ANY = -0.2 litre, CV = 0.1 L per mmHg, PR1LL = 0 mmHg, RVSM = 1 mmHg minute per L, CN2 = 0.0212 per mmHg, CN7 = 0.2, PAEX = 2, RAR = 30.52 mmHg minute per L, RMULT1 = 1, RAM = 96.3 mmHg minute per L, FIS = 0 L per minute per mmHg